Methylenetetrahydrofolate reductase (gene MTHFR, UniProt P42898, HMDBP00188, locus 1p36.3)

Organism: Homo sapiens
EC: 1.5.1.53
General function: Involved in methylenetetrahydrofolate reductase (NADPH) activity
Specific function: Catalyzes the conversion of 5,10-methylenetetrahydrofolate to 5-methyltetrahydrofolate, a co-substrate for homocysteine remethylation to methionine.
Domains: MTHFR (PF02219)

Reactions
reaction R01224 (experimental data)
reaction R07168 (experimental data)

Associated metabolites
5,10-Methylene-THF; 5-Methyltetrahydrofolic acid; FAD; NAD; Pyridoxal 5'-phosphate; Menadione (PMID 6352699, 6381490); Cyanocobalamin (PMID 11979347, 20589617); NADP; NADPH; NADH; Riboflavin (PMID 3676170, 15454103); Tetrahydrofolic acid; Pyridoxine; L-Methionine (PMID 4198357); Folic acid (PMID 21462116, 19450180); Benazepril (PMID 20445573, 16081343, 15226090); Fluorouracil (PMID 21332317); Methotrexate (PMID 17586865, 16905578); Hydrogen Ion

Pathways
Cystathionine Beta-Synthase Deficiency (SMP00177); Folate malabsorption, hereditary (SMP00724); Glycine N-methyltransferase Deficiency (SMP00222); Homocystinuria-megaloblastic anemia due to defect in cobalamin metabolism, cblG complementation type (SMP00570); Hypermethioninemia (SMP00341); Methionine Adenosyltransferase Deficiency (SMP00221); Methionine Metabolism (SMP00033); Methotrexate Action Pathway (SMP00432); Methylenetetrahydrofolate Reductase Deficiency (MTHFRD) (SMP00340); Methylenetetrahydrofolate Reductase Deficiency (MTHFRD) (SMP00543); One carbon pool by folate (map00670); One carbon pool by folate (map00670); S-Adenosylhomocysteine (SAH) Hydrolase Deficiency (SMP00214); tetrahydrofolate interconversion

Gene Ontology
Biological process: homocysteine metabolic process; blood circulation; tetrahydrofolate interconversion; folic acid metabolic process; methionine biosynthetic process
Cellular component: cytosol
Function: methylenetetrahydrofolate reductase (nadph) activity; oxidoreductase activity, acting on the ch-nh group of donors, nad or nadp as acceptor; oxidoreductase activity, acting on the ch-nh group of donors; catalytic activity; oxidoreductase activity
Molecular function: methylenetetrahydrofolate reductase (NADPH) activity; modified amino acid binding
Process: oxidation reduction; cellular amino acid and derivative metabolic process; cellular amino acid metabolic process; cellular metabolic process; metabolic process; methionine metabolic process; sulfur amino acid metabolic process

References
PMID 14702039, PMID 15489334, PMID 16710414, PMID 18987736, PMID 9680386, PMID 7920641, PMID 7951330, PMID 7726158, PMID 7564788, PMID 7647779, PMID 8826441, PMID 8940272, PMID 8895734, PMID 9545406, PMID 9545395, PMID 9781030, PMID 9719624, PMID 10323741, PMID 10536004, PMID 10679944, PMID 15534175